Network: HSV UL41 to IFN signaling pathway
KEGG network element N00577, Homo sapiens
Type: Pathogen

Definition:
UL41 -| JAK1

Steps:
1) UL41 inhibits JAK1.

Perturbants:
- K19447 (UL41)  UL41; Simplexvirus virion host shutoff protein

Genes:
- JAK1; Janus kinase 1 (GeneID 3716)

Network maps:
- TLR signaling (nt06517)
- Herpes simplex virus 1 (HSV-1) (nt06168)

Pathways:
- Herpes simplex virus 1 infection (hsa05168)

Diseases:
- Herpes simplex virus infection (H00365)

References:
- Chee AV and Roizman B. Herpes simplex virus 1 gene products occlude the interferon signaling pathway at multiple sites. J Virol 78:4185-96 (2004) doi:10.1128/JVI.78.8.4185-4196.2004
- Fleming SB. Viral Inhibition of the IFN-Induced JAK/STAT Signalling Pathway: Development of Live Attenuated Vaccines by Mutation of Viral-Encoded IFN-Antagonists. Vaccines (Basel) 4:23 (2016) doi:10.3390/vaccines4030023
